Organism: Rhodotorula mucilaginosa (Yeast) (Rhodotorula rubra)

Sub-pathway: trans-cinnamate from L-phenylalanine
Step 1 of 1: Phenylalanine ammonia-lyase, gene PAL, UniProt P10248, EC 4.3.1.24
  L-phenylalanine = (E)-cinnamate + NH4(+) [RHEA:21384]
  Location: Cytoplasm
  Function: Catalyzes the non-oxidative deamination of L-phenylalanine to form trans-cinnamic acid and a free ammonium ion (By similarity). Facilitates the commitment step in phenylpropanoid pathways that produce secondary metabolites such as lignins, coumarins and flavonoids (By similarity).
  Evidence for the pathway: curator inference

Pathway: trans-cinnamate biosynthesis (phenylpropanoid metabolism) in Rhodotorula mucilaginosa (Yeast) (Rhodotorula rubra).
